A pathway in Homo sapiens.

How the pathway is wired:
- PTK2B is converted to PTK2B (stimulated by NPHP1; PMID 11493697)
- PTK2B stimulates (MAPK1, MAPK3) (PMID 11493697)
- NPHP1 binds INVS (PMID 12872123)
- NPHP1 binds BCAR1:FLNB:FLNA:PTK2B:FLNC complex (PMID 11493697, 10739664)
- NPHP1 binds RPGRIP1L:NPHP4:NPHP transition zone complex:NPHP1 complex
- INVS leads to Primary cilia of renal tubular cells (PMID 12872123)
- BCAR1:FLNB:FLNA:PTK2B:FLNC complex leads to Establish cell polarity

Members (11): MAPK1, RPGRIP1L, BCAR1, MAPK3, NPHP4, FLNB, FLNA, INVS, PTK2B, FLNC, NPHP1

Pathway name: NPHP1 deletion syndrome
Homo sapiens pathway, WikiPathways WP5399
Classified as: kidney cell; disease of mental health; nephronophthisis 3; nephronophthisis; ciliopathy; disease pathway; kidney disease

Mutations or loss of NPHP1 cause nephronophthisis (NPHP), a rare genetic disorder. Due to the involvement of NPHP1 in ciliary function and cellular orientation in kidney, the main symptoms of the disorder are found in kidney development and function.  Howevre, as in many ciliopathies, neuronal functions are also affected, causing psychiatric disorders.

Notes on components:
- BCAR1: CAS, CAS1, CASS1, CRKAS, P130Cas
- NPHP transition zone complex: Complex portal
References:
- Benzing T et al. (2001) Nephrocystin interacts with Pyk2, p130(Cas), and tensin and triggers phosphorylation of Pyk2. Proc Natl Acad Sci U S A. PMID 11493697
- Donaldson JC et al. (2000) Crk-associated substrate p130(Cas) interacts with nephrocystin and both proteins localize to cell-cell contacts of polarized epithelial cells. Exp Cell Res. PMID 10739664
- Otto EA et al. (2003) Mutations in INVS encoding inversin cause nephronophthisis type 2, linking renal cystic disease to the function of primary cilia and left-right axis determination. Nat Genet. PMID 12872123